Automatic matches of the figure's words to Homo sapiens gene names (unchecked): FSTL3, ALK, SMAD2, SMAD3, SMAD4, MTOR

Caption: Summary of therapeutic invention points in the myostatin signaling pathway. Myostatin binds to its receptor complex ActRIIB/Alk 4 or 5 on skeletal muscle resulting in activation of the Smad 2/3, mitogen-activated protein kinase and inhibition of the PI3K intracellular signaling pathways that together result in gene transcriptional changes and effects on protein synthesis that ultimately give rise to muscle atrophy. Myostatin pathway inhibitors act extracellularly by either binding myostatin directly (Fstl3, Follistatin, myostatin antibody, GASP1, myostatin propeptide, decorin peptides, ActRIIB-Fc) or by binding its receptor complex (ActRIIB antibody) in order to block myostatin engaging its receptor complex and activating downstream signaling. Some of the inhibitors are naturally occurring (myostatin propeptide, Gasp1, follistatin, Fstl3) whereas others are engineered (myostatin antibody, ActRIIB antibody, ActRIIB-Fc). ---I represent inhibitory activities. → represent activating activities. Ab = antibody.
Paper: Myostatin inhibitors as therapies for muscle wasting associated with cancer and other disorders. Rosamund C. Smith, et al. Curr Opin Support Palliat Care. 2013 Nov;7(4):352-360. PMC3819341, FIGURE 1
Pathway figure: Summary of therapeutic invention points in the myostatin signaling pathway
